FGG (fibrinogen gamma chain)
Signalling relations curated in SPIKE. Organism: Homo sapiens.

- Member of: Fibrinogen (complex)
- Interacts with: FGA (Y2H) [PMID 17145710]; SERPINA5 (IP) [PMID 16189514]; VTN (IP) [PMID 16189514]; ICAM1 (IP) [PMID 16189514]; F13A1 (IP) [PMID 16189514]